Organism: Homo sapiens
Type: enzyme
General function: Involved in ceramidase activity
Specific function: May hydrolyze the sphingolipid ceramide into sphingosine and free fatty acid (By similarity).
Domains: Ceramidase_alk (PF04734)

## Reactions
N-acylsphingosine + Water = a carboxylate + Sphingosine (experimental data)

## Associated metabolites
Cer(d18:1/18:0); Cer(d18:1/12:0); Cer(d18:1/24:0); Cer(d18:1/16:0); Cer(d18:1/22:0); Cer(d18:1/25:0); Cer(d18:1/20:0); Cer(d18:1/26:0); Cer(d18:1/18:1(9Z)); Cer(d18:1/23:0); Cer(d18:1/24:1(15Z)); Dihydroceramide; Cer(t18:0/16:0); Cer(d18:0/12:0); Cer(d18:0/14:0); Cer(d18:0/16:0); Cer(d18:0/18:0); Cer(d18:0/18:1(11Z)); Cer(d18:0/18:1(9Z)); Cer(d18:0/20:0); Cer(d18:0/22:0); Cer(d18:0/22:1(13Z)); Cer(d18:0/23:0); Cer(d18:0/24:0); Cer(d18:0/24:1(15Z)); Cer(d18:0/25:0); Cer(d18:0/26:0); Cer(d18:0/26:1(17Z)); Cer(d18:1/14:0); Cer(d18:1/18:1(11Z)); Cer(d18:1/22:1(13Z)); Tridecanoic acid; Myristic acid; Palmitic acid; Heptadecanoyl CoA; Stearic acid; Arachidonic acid; Arachidic acid; 3-O-Sulfogalactosylceramide (d18:1/24:0); Galabiosylceramide (d18:1/9Z-18:1); Galabiosylceramide (d18:1/16:0); Galabiosylceramide (d18:1/18:0); Galabiosylceramide (d18:1/20:0); Galabiosylceramide (d18:1/22:0); Galabiosylceramide (d18:1/24:1(15Z)); Galabiosylceramide (d18:1/26:1(17Z)); Galabiosylceramide (d18:1/26:0); Galabiosylceramide (d18:1/24:0); Galabiosylceramide (d18:1/25:0); LacCer(d18:1/12:0); LacCer(d18:1/24:1(15Z)); LacCer(d18:1/26:1(17Z)); LacCer(d18:1/26:0); LacCer(d18:1/25:0); Trihexosylceramide (d18:1/12:0); Trihexosylceramide (d18:1/9Z-18:1); Trihexosylceramide (d18:1/16:0); Trihexosylceramide (d18:1/18:0); Trihexosylceramide (d18:1/20:0); Trihexosylceramide (d18:1/22:0); Trihexosylceramide (d18:1/24:1(15Z)); Trihexosylceramide (d18:1/26:1(17Z)); Trihexosylceramide (d18:1/24:0); Trihexosylceramide (d18:1/25:0); Tetrahexosylceramide (d18:1/12:0); Tetrahexosylceramide (d18:1/9Z-18:1); Tetrahexosylceramide (d18:1/16:0); Tetrahexosylceramide (d18:1/18:0); Tetrahexosylceramide (d18:1/20:0); Tetrahexosylceramide (d18:1/22:0); Tetrahexosylceramide (d18:1/24:1(15Z)); Tetrahexosylceramide (d18:1/26:1(17Z)); Tetrahexosylceramide (d18:1/26:0); Tetrahexosylceramide (d18:1/24:0); Tetrahexosylceramide (d18:1/25:0); GlcCer(d18:1/12:0); GlcCer(d18:1/9Z-18:1); GlcCer(d18:1/16:0); GlcCer(d18:1/18:0); GlcCer(d18:1/20:0); GlcCer(d18:1/22:0); GlcCer(d18:1/24:1(15Z)); GlcCer(d18:1/26:1(17Z)); GlcCer(d18:1/26:0); GlcCer(d18:1/24:0); GlcCer(d18:1/25:0); LacCer(d18:1/16:0); Galactosylceramide (d18:1/16:0); Galactosylceramide (d18:1/18:0); Galactosylceramide (d18:1/20:0); Galactosylceramide (d18:1/22:0); Galactosylceramide (d18:1/24:1(15Z)); Galactosylceramide (d18:1/26:1(17Z)); Galactosylceramide (d18:1/18:1(9Z)); LacCer(d18:1/18:0); Lactosyceramide (d18:1/18:1(9Z)); LacCer(d18:1/22:0); LacCer(d18:1/24:0); Inositol-P-ceramide; Mannosyl-diinositol-phosphorylceramide; Mannosyl-inositol-phosphorylceramide; 3-O-Sulfogalactosylceramide (d18:1/12:0); 3-O-Sulfogalactosylceramide (d18:1/14:0); 3-O-Sulfogalactosylceramide (d18:1/16:0); 3-O-Sulfogalactosylceramide (d18:1/18:0); 3-O-Sulfogalactosylceramide (d18:1/20:0); 3-O-Sulfogalactosylceramide (d18:1/22:0); 3-O-Sulfogalactosylceramide (d18:1/18:1(9Z)); 3-O-Sulfogalactosylceramide (d18:1/24:1(15Z)); 3-O-Sulfogalactosylceramide (d18:1/26:1(17Z)); Galactosylceramide (d18:1/12:0); Galactosylceramide (d18:1/14:0); Heptadecanoic acid; Pentadecanoic acid; Water; Sphingosine

## Gene Ontology
Biological process: sphingolipid metabolic process
Molecular function: ceramidase activity

## References
PMID 15164054

Protein: Putative neutral ceramidase C (gene ASAH2C, UniProt P0C7U2, HMDBP09162); also called N-acylsphingosine amidohydrolase 2C, Non-lysosomal ceramidase C